Relations of Homo sapiens DR1 in Comparative Toxicogenomics Database, through Pathway Commons
Pathway Commons computed the links between genes from records about chemicals. Many just mean that two genes share a chemical or a treatment in the cited papers.

DR1 has its expression controlled by FGF2 [PMID 37664457]; TP53 [PMID 19946333].
DR1 has its state changed by OGA.
DR1 is affected by (+)-catechin [PMID 24763279]; 2,3,7,8-tetrachlorodibenzodioxine [PMID 17101203, 22298810, 33387578]; 2-methylcholine [PMID 21179406]; Manganese [PMID 17175027]; N(alpha)-methyl-L-tryptophan [PMID 31054353]; Selenium [PMID 19244175]; Vitamin E [PMID 19244175]; aflatoxin B1 [PMID 19770486, 27153756]; aristolochic acid A [PMID 33212167]; bisphenol A [PMID 29275510]; cadmium dichloride [PMID 24527689]; caffeine [PMID 35688186]; clozapine [PMID 34122009]; cobalt dichloride [PMID 19320972]; copper(II) sulfate [PMID 19549813]; cyclosporin A [PMID 20106945, 25562108]; diethylstilbestrol [PMID 36621641]; enzyme inhibitor [PMID 23301498]; geraniol [PMID 27683099]; haloperidol [PMID 34122009]; hydrogen peroxide [PMID 20044591]; leflunomide [PMID 28988120]; manganese(II) chloride [PMID 17175027]; methyl methanesulfonate [PMID 23649840]; ozone [PMID 35430440].
DR1 is affected by sodium arsenite [PMID 21457566]; sunitinib [PMID 31533062]; urethane [PMID 28818685]; valproic acid [PMID 23179753, 29154799].